probable transcriptional regulator (PA2704)

Organism: Pseudomonas aeruginosa PAO1
Location: Cytoplasmic
General function: regulation of transcription, DNA-templated
Specific function: sequence-specific DNA binding, sequence-specific DNA binding transcription factor activity, DNA binding

Gene Ontology
Function: sequence-specific DNA binding; sequence-specific DNA binding transcription factor activity; DNA binding
Process: regulation of transcription, DNA-templated